Compound: 5,10-Methylenetetrahydrofolate
KEGG compound C00143
Also called: (6R)-5,10-Methylenetetrahydrofolate; 5,10-Methylene-THF

Properties
* Formula: C20H23N7O6
* Exact mass: 457.1710
* Mol weight: 457.44

Reactions
* Sarcosine + Tetrahydrofolate + Electron-transferring flavoprotein <=> Glycine + 5,10-Methylenetetrahydrofolate + Reduced electron-transferring flavoprotein (R00611, EC 1.5.8.3)
* 5,10-Methylenetetrahydrofolate + Glycine + H2O <=> Tetrahydrofolate + L-Serine (R00945, EC 2.1.2.1)
* 5,10-Methylenetetrahydrofolate + 2 Reduced ferredoxin + 2 H+ <=> 5-Methyltetrahydrofolate + 2 Oxidized ferredoxin (R01217, EC 1.5.7.1)
* 5,10-Methylenetetrahydrofolate + NAD+ <=> 5,10-Methenyltetrahydrofolate + NADH (R01218, EC 1.5.1.15)
* 5,10-Methylenetetrahydrofolate + NADP+ <=> 5,10-Methenyltetrahydrofolate + NADPH (R01220, EC 1.5.1.5)
* Glycine + Tetrahydrofolate + NAD+ <=> 5,10-Methylenetetrahydrofolate + Ammonia + CO2 + NADH + H+ (R01221, EC 1.4.1.27)
* 5-Methyltetrahydrofolate + NADP+ <=> 5,10-Methylenetetrahydrofolate + NADPH + H+ (R01224, EC 1.5.1.20, 1.5.1.53)
* 5,10-Methylenetetrahydrofolate + D-Alanine + H2O <=> Tetrahydrofolate + 2-Methylserine (R01225, EC 2.1.2.7)
* 5,10-Methylenetetrahydrofolate + 3-Methyl-2-oxobutanoic acid + H2O <=> Tetrahydrofolate + 2-Dehydropantoate (R01226, EC 2.1.2.11)
* N,N-Dimethylglycine + Tetrahydrofolate + Oxygen <=> Sarcosine + 5,10-Methylenetetrahydrofolate + Hydrogen peroxide (R01564, EC 1.5.3.10)
* N,N-Dimethylglycine + Tetrahydrofolate + Electron-transferring flavoprotein <=> Sarcosine + 5,10-Methylenetetrahydrofolate + Reduced electron-transferring flavoprotein (R01565, EC 1.5.8.4)
* 5,10-Methylenetetrahydrofolate + H2O + dCMP <=> Tetrahydrofolate + 5-Hydroxymethyldeoxycytidylate (R01669, EC 2.1.2.8)
* 5,10-Methylenetetrahydrofolate + dCMP <=> Dihydrofolate + Deoxy-5-methylcytidylate (R01670, EC 2.1.1.54)
* dUMP + 5,10-Methylenetetrahydrofolate <=> Dihydrofolate + dTMP (R02101, EC 2.1.1.45)
* 5,10-Methylenetetrahydrofolate + tRNA containing uridine at position 54 + FADH2 <=> Tetrahydrofolate + tRNA containing ribothymidine at position 54 + FAD (R03704, EC 2.1.1.74)
* [Protein]-S8-aminomethyldihydrolipoyllysine + Tetrahydrofolate <=> Dihydrolipoylprotein + 5,10-Methylenetetrahydrofolate + Ammonia (R04125, EC 2.1.2.10)
* 5,10-Methylenetetrahydrofolate + dUMP + NADPH + H+ <=> Tetrahydrofolate + dTMP + NADP+ (R06613, EC 2.1.1.148)
* 5-Methyltetrahydrofolate + NAD+ <=> 5,10-Methylenetetrahydrofolate + NADH + H+ (R07168, EC 1.5.1.20, 1.5.1.54)
* Tetrahydrofolate + Formaldehyde <=> 5,10-Methylenetetrahydrofolate + H2O (R09093)
* Sesamin + Tetrahydrofolate <=> (+)-Demethylpiperitol + 5,10-Methylenetetrahydrofolate (R11955, EC 2.1.5.1)
* (+)-Demethylpiperitol + Tetrahydrofolate <=> (+)-Didemethylpinoresinol + 5,10-Methylenetetrahydrofolate (R11956, EC 2.1.5.1)
* 5,10-Methylenetetrahydrofolate + tRNA containing uridine at position 54 + NADH + H+ <=> Tetrahydrofolate + tRNA containing ribothymidine at position 54 + NAD+ (R12548, EC 2.1.1.74)
* Sarcosine + Tetrahydrofolate + Oxygen <=> Glycine + 5,10-Methylenetetrahydrofolate + Hydrogen peroxide (R12967, EC 1.5.3.24)

Pathways
* Glycine, serine and threonine metabolism (map00260)
* One carbon pool by folate (map00670)
* Methane metabolism (map00680)
* Carbon fixation pathways in prokaryotes (map00720)
* Lipoic acid metabolism (map00785)
* Metabolic pathways (map01100)
* Microbial metabolism in diverse environments (map01120)
* Carbon metabolism (map01200)
* Biosynthesis of cofactors (map01240)
* Antifolate resistance (map01523)
* Folate transport and metabolism (map04981)

Modules
* C1-unit interconversion, prokaryotes (M00140)
* C1-unit interconversion, eukaryotes (M00141)
* Reductive acetyl-CoA pathway (Wood-Ljungdahl pathway) (M00377)
* Glycine cleavage system (M00621)

Networks
* Lipoic acid metabolism (nt06032)
* Glycine, serine and arginine metabolism (nt06033)
* Folate metabolism (nt06038)

Cross-references
* CAS: 3432-99-3
* PubChem: 3443
* KNApSAcK: C00007250
* PDB-CCD: MEF[PDBj] MHF[PDBj]
* NIKKAJI: J356.347B
